Platelet factor 4 (PF4) regulates several immune cells
Platelet Factor 4: A Mysterious Chemokine in Inflammatory Regulation Diseases. Yibing Ji, et al. J Inflamm Res. 2025;18(NA). PMC11956735, F2

Platelet factor 4 (PF4) regulates several immune cells. (A) PF4 regulates T regulatory cells. 1). PF4 promotes the differentiation of monocytes into myeloid suppressor cells (MDSCs), which will inhibit CD8+ T cell. 2). At low concentrations (L), PF4 binds to TGFBRIII to amplify the TGFβ signaling pathway and enhance the response of CD4+ T cells. At high concentrations (H), PF4 directly binds to TGFBRII, hindering the interaction between TGFβ-TGFBRII and exerting the opposite regulatory effect. 3). PF4 inhibits the proliferation of CD4+CD25+ Treg cells while stimulating the proliferation of CD4+CD25− Treg cells. (B) PF4 regulates T helper cells. 1). PF4 inhibits the differentiation of Th17 cells in T helper cells (Th). 2). PF4 reduces the IFN-γ in Th1 and increase IL-4, IL-5, and IL-13 in Th2 at mRNA levels. (C) PF4 regulates CD4+ memory T cells, including Tcm cells and Tem cells. PF4 activation of CXCR3 receptors enhances mitochondrial biosynthesis and leads to proliferation and activation of effector Th1 and Treg cells. (D) PF4 regulates phagocyte. 1). PF4 binds to the chemokine CCL5 and promotes the its differentiation into macrophages. 2). PF4 acts as an agonist of the chemokine receptor CCR1 to promote human monocyte migration. 3). PF4 activates neutrophil adhesion through various intracellular signals and pathways. (E) PF4 regulates NK killer cells. PF4 has been shown to induce NK cell migration at certain concentrations. (F) PF4 regulates other immune cells, such as plasmacytoid dendritic cells (PDC) and monocyte derived dendritic cells (MDDC)

Automatic matches of the figure's words to Homo sapiens gene names (unchecked): PF4, TGFBR1, CD4, CXCR3, IL2, IL13, CCL5, SYK, TLR9, PDC, TLR7, APC, TLR8, IL6
